Low-dose triptolide and aspirin suppress NFKB survival pathways
Triptolide-Assisted Phosphorylation of p53 Suppresses Inflammation-Induced NF-κB Survival Pathways in Cancer Cells. Li Zheng, et al. Mol Cell Biol. 2017 Aug 1;37(15):e00149-17. PMC5514447, FIG 2

Low-dose triptolide and aspirin suppress NF-κB survival pathways. (A) Downregulation of inflammatory cytokine-induced genes in lung tissues of mice treated with the combination of aspirin and triptolide. Ingenuity Pathway Analysis was conducted on the microarray gene expression data to determine the molecular pathways and predicted activated and inactivated upstream transcription regulators. The upstream transcription regulators are predicted by the activation z score (a z score of greater than zero is defined as activated, and a z score of less than zero is defined as inactivated). The top inactivated upstream transcription regulators (red nodes) and the corresponding downregulated genes (blue, yellow, green, light blue, and gray circles) for the combined aspirin-triptolide (4 mg/kg and 1 mg/kg body weight, respectively; 2-month gavage) treatment group versus the control group are shown. Solid lines indicate the activation of the transcription factor, and dotted lines indicate the induction of gene expression. (B) Representative IHC images of NF-κB in lung tissue sections of E160D mice that were untreated or treated with aspirin-triptolide (TPL). Brown, NF-κB; blue, nuclei. (C) Representative immunofluorescence staining of NF-κB in primary E160D lung adenocarcinoma cells. Cells were untreated or pretreated with aspirin or triptolide overnight and stimulated with TNF-α (10 ng/ml) for 30 min. NF-κB (red) was detected with an anti-NF-κB antibody. The nuclei (blue) were stained with DAPI. (D) Comparison of gene expression profiles in different groups of mice suggests that aspirin and triptolide potentiate each other to block proinflammatory cytokine-induced NF-κB survival pathways.

Text mining of the figure suggests these Homo sapiens genes: PLOD1, NDST1, ESAM, APLNR, RASGRF2, MMP11, CALCRL, MFAP2, RAMP2, FBN1, EMP1, EFNB2, CDH5, ELK3, AHR, HPGD, RHOC, DACH1, MEOX2, BMP6, CD93, KITLG, CADM1, ACVRL1, SOX4, DLL4, TSPAN7, ACE, LIF, LAMA3, AKAP12, POSTN, NPR1, CD38, HEY1, IL17RD, OCLN, LAMB3, FGF18, TEK, SERPINB9, ICAM2, SEMA3C, VIPR2, LAMC2, DPP4, GBP6, RTP3, HIF1A, AQP5, JAM2, HGF, CD36, MAOA, KIT, IGFBP2, MAOB, TNFSF10, IGFBP3, VSNL1, AFAP1L1, IL1A, GHR, ITPKB, IER3, F2RL1, CAV1, DLC1, FOXF1, ADM, HILPDA, TBX5, ITGA2, ENG, EDNRB, CDKN2B, FLT1, IL1B, SP1
